A pathway in Homo sapiens.

How the pathway is wired:
- KE1413: Reduced, presynaptic neuron 2 activity -- [Synaptic vesicle pathway]
- KE1413: Reduced, presynaptic neuron 2 activity leads to KE1414: Decreased, GABA
- KE1414: Decreased, GABA -- [GABA metabolism (aka GHB)]
- KE1414: Decreased, GABA leads to KE1415: Reduced, GABA-A receptor activation
- KE1415: Reduced, GABA-A receptor activation -- [GABA receptor signaling]
- KE1415: Reduced, GABA-A receptor activation leads to KE1416: Decreased, intracellular chloride
- KE1416: Decreased, intracellular chloride leads to KE1355: Activated, membrane depolarization
- KE1355: Activated, membrane depolarization -- [GABA and glutamate signalling in epileptogenesis]
- KE1355: Activated, membrane depolarization leads to KE1362: Increased, hippocampal hyperdepolarization
- KE1362: Increased, hippocampal hyperdepolarization -- [GABA and glutamate signalling in epileptogenesis]
- KE1362: Increased, hippocampal hyperdepolarization leads to KE1344: Increased, seizure
- KE1344: Increased, seizure leads to KE1363: Increased, epilepsy
- KE1363: Increased, epilepsy -- [GABA and glutamate signalling in epileptogenesis]
- KE1357: Increased, RDX dose leads to KE1415: Reduced, GABA-A receptor activation

Pathway name: Presynaptic neuron 2 repression to epilepsy
Homo sapiens pathway, WikiPathways WP5685
Classified as: brain disease pathway; epilepsy

Molecular Adverse Outcome Pathway for AOP 231, "presynaptic neuron 2 repression to epilepsy". Key Event nodes and the relationships between them are from AOP-Wiki RDF 97191db (2026-08-01); the green pathway nodes are the molecular pathways mapped to each Key Event and approved in the molAOP Builder (snapshot 2026-08-13).

Linked pathways: GABA and glutamate signalling in epileptogenesis; GABA metabolism (aka GHB); GABA receptor signaling; Synaptic vesicle pathway
Notes on components:
- [GABA and glutamate signalling in epileptogenesis]: molAOP Builder mapping: high confidence, other connection; assessment relationship=bidirectional, basis=known, specificity=includes, coverage=keysteps; approved 2026-08-13T12:17:44.650586
- [GABA metabolism (aka GHB)]: molAOP Builder mapping: high confidence, other connection; assessment relationship=bidirectional, basis=known, specificity=specific, coverage=keysteps; approved 2026-08-10T10:39:01.003333
- [GABA receptor signaling]: molAOP Builder mapping: high confidence, causative connection; assessment relationship=causative, basis=known, specificity=includes, coverage=keysteps; approved 2026-08-10T10:38:41.106045
- [Synaptic vesicle pathway]: molAOP Builder mapping: high confidence, causative connection; assessment relationship=causative, basis=known, specificity=includes, coverage=keysteps; approved 2026-08-10T10:39:32.322990
- [GABA and glutamate signalling in epileptogenesis]: molAOP Builder mapping: medium confidence, other connection; assessment relationship=bidirectional, basis=likely, specificity=includes, coverage=keysteps; approved 2026-08-13T12:18:28.513835
- [GABA and glutamate signalling in epileptogenesis]: molAOP Builder mapping: high confidence, other connection; assessment relationship=bidirectional, basis=known, specificity=includes, coverage=keysteps; approved 2026-08-10T10:42:07.273800
References:
- Martens M et al. (2022) Providing Adverse Outcome Pathways from the AOP-Wiki in a Semantic Web Format to Increase Usability and Accessibility of the Content Appl In Vitro Toxicol. PMID 35388368
- Martens M et al. (2018) Introducing WikiPathways as a Data-Source to Support Adverse Outcome Pathways for Regulatory Risk Assessment of Chemicals and Nanomaterials Front Genet. PMID 30622555